Candidate Homo sapiens genes, from OCR of the figure and alias matching: INS, FN1, F2, DOCK1, APC, RHO, NR1D1, MIR571
Candidate Mus musculus genes, from OCR of the figure and alias matching: Fn1, F2, ras, Dock1, Apc, Rho, Nr1d1

Caption: (A) Targets of miR-199a/b-3p in the human KEGG Actin Cytoskeleton pathway (red). Only a section is shown, other parts are not targeted. Blue stars show genes also present in MAPK signaling. (B) Pathway analysis of miR-200 family using the liver filter. MiR-200b/c and miR-429 target Focal adhesion and Wnt signaling, pointing towards a regulatory interdependence in cancer formation. MiR-200a and miR-141 have different associated pathways but also target cancer related signaling. (C) MiR-571 is elevated in fibrosis and associated with notch signaling when using the liver filter. Notch inhibitors are in clinical studies for treatment of early stages of fibrosis.
Paper: miTALOS v2: Analyzing Tissue Specific microRNA Function. Martin Preusse, et al. PLoS One. 2016;11(3):e0151771. PMC4801359, F2
Pathway figure: miTALOS v2: Analyzing Tissue Specific microRNA Function
